Organism: Homo sapiens
Location: Cell membrane; Single-pass type I membrane protein; Cell junction
General function: Involved in protein homodimerization activity
Specific function: Involved in the cell-cell adhesion. Has both calcium- independent homophilic cell-cell adhesion activity and calcium- independent heterophilic cell-cell adhesion activity with IGSF4, PVRL1 and PVRL3. Interaction with EPB41L1 may regulate structure or function of cell-cell junctions
Domains: I-set (PF07679), V-set (PF07686), C2-set_2 (PF08205)

Associated metabolites:
Calcium

References:
PMID 14702039, PMID 16710414, PMID 12975309, PMID 15340161, PMID 11536053, PMID 15893517, PMID 16467305

Protein: Cell adhesion molecule 3 (gene CADM3, UniProt Q8N126, HMDBP07527, locus 1q21.2-q22); also called Brain immunoglobulin receptor, IgSF4B, Immunoglobulin superfamily member 4B, NECL-1, Nectin-like protein 1, Synaptic cell adhesion molecule 3, TSLC1-like protein 1